Protein: Rps6ka3 (ribosomal protein S6 kinase A3)
Species: Mus musculus
Database: PhosphoSitePlus regulatory sites
Protein type: EC 2.7.11.1; KINASE; Kinase, protein; Protein kinase, AGC; Protein kinase, Ser/Thr (non-receptor)
UniProt: P18654

Modified sites with a known effect (5):
- S227 phosphorylation: DHEKKAYsFCGTVEY | domain Pkinase | function: enzymatic activity, induced | PMID 10480933; 19956600
- T365 phosphorylation: DPEFTAKtPKDSPGI | domain Pkinase_C | function: enzymatic activity, induced | PMID 10856237
- S369 phosphorylation: TAKTPKDsPGIPPSA | domain Pkinase_C | function: enzymatic activity, induced | PMID 10480933; 10856237
- S386 phosphorylation: HQLFRGFsFVAITSD | domain Pkinase_C | function: molecular association, regulation; phosphorylation; enzymatic activity, induced | protein binding: PDK1 (induced) | PMID 10480933; 10856237
- T577 phosphorylation: AENGLLMtPCYTANF | domain Pkinase | function: enzymatic activity, induced | PMID 10480933
